EC 1.2.1.53: 4-hydroxyphenylacetaldehyde dehydrogenase (BRENDA)
Reaction: 4-hydroxyphenylacetaldehyde + NAD+ + H2O = 4-hydroxyphenylacetate + NADH + 2 H+
Class: Oxidoreductases > Acting on the aldehyde or oxo group of donors > With NAD+ or NADP+ as acceptor
Synonyms: 4-HPAL dehydrogenase
KEGG pathways: Tyrosine metabolism
MetaCyc pathways: aromatic biogenic amine degradation (bacteria)

Cuskey, S.M.; Peccoraro, V.; Olsen, R.H. Initial catabolism of aromatic biogenic amines by Pseudomonas aeruginosa PAO: pathway description, mapping of mutations, and cloning of essential genes (1987), J. Bacteriol., 169, 2398-2404.
Organisms: Pseudomonas aeruginosa
Natural substrates and products: 4-hydroxyphenylacetaldehyde + NAD+ -> 4-hydroxyphenylacetate + NADH + H+
Cofactors: NAD+